A KEGG ortholog group

Pathways
  Integrated stress response (ISR) signaling pathway (map04156)
  Herpes simplex virus 1 infection (map05168)

Diseases
  Leukoencephalopathy with vanishing white matter (H00869)

Functional classification
  KEGG Orthology (KO) > Brite Hierarchies > Protein families: genetic information processing > Translation factors
  Translation factors > Eukaryotic type > Initiation factors > eIF-2B

This ortholog is translation initiation factor eIF-2B subunit gamma.
KEGG ortholog K03241
Symbol: EIF2B3

Genes in model organisms
  Homo sapiens (human): EIF2B3
  Mus musculus (house mouse): Eif2b3
  Drosophila melanogaster (fruit fly): eIF2Bgamma
  Caenorhabditis elegans (nematode): eif-2Bgamma
  Saccharomyces cerevisiae (budding yeast): GCD1
  Arabidopsis thaliana (thale cress): AT5G19485
  Rattus norvegicus (rat): Eif2b3
  Danio rerio (zebrafish): eif2b3
  Schizosaccharomyces pombe (fission yeast): tif223
  Oryza sativa japonica (Japanese rice): 4340947

Cross-references
  COG: COG1208
  GO: 0003743

References
  Pavitt GD et al. eIF2 independently binds two distinct eIF2B subcomplexes that catalyze and regulate guanine-nucleotide exchange. Genes Dev 12:514-26 (1998) PMID:9472020
  Kruger M et al. Identification of eIF2Bgamma and eIF2gamma as cofactors of hepatitis C virus internal ribosome entry site-mediated translation using a functional genomics approach. Proc Natl Acad Sci U S A 97:8566-71 (2000) doi:10.1073/pnas.97.15.8566
